Organism: Homo sapiens

Ligands in cell-cell communication lists:
- NYX (Nyctalopin): listed by NicheNet v2
- Zinc: listed by MEBOCOST; metabolite receptor; channel

Receptor: TRPM1
Protein name: Transient receptor potential cation channel subfamily M member 1